Caption: The complete metabolic pathway of strain NIT-T3 distinct from that of the complete genomes of three Desulfuromonas strains. Metabolic pathways of (A) nitrate reduction, (B) histidine degradation, and (C) C1-unit interconversion.
Paper: Isolation and Polyphasic Characterization of Desulfuromonas versatilis sp. Nov., an Electrogenic Bacteria Capable of Versatile Metabolism Isolated from a Graphene Oxide-Reducing Enrichment Culture. Li Xie, et al. Microorganisms. 2021 Sep;9(9):1953. PMC8465243, F8
Pathway figure: Isolation and Polyphasic Characterization of Desulfuromonas versatilis sp. Nov., an Electrogenic Bacteria Capable of Versatile Metabolism Isolated from a Graphene Oxide-Reducing Enrichment Culture
